Pathway figure: Ingenuity Pathway Analysis (IPA) Graphical Summary of Age-at-Diagnosis-Related Proteomic Changes in Double Somatic (DS) and Lynch Syndrome (LS) Tumors
Paper: Global Proteomic Analysis of Colorectal Cancers Stratified by Microsatellite Instability Subtype Reveals Protein Differences. Fernando Tobias, et al. bioRxiv. 2026 Jan 29;NA(NA). PMC12922705, F5
Candidate Homo sapiens genes, from OCR of the figure and alias matching: IL15, CD40LG, CSF2, FN1, ERBB2, MYC, TBX3, STAT3, HIF1A, TGFB2, MITF, MYCN, PIK3CG, CEBPB, RAC1, CD44, EDN1, CYBB, RHOA, AGT, IRF3, SIM1, S100A8, PRKCQ, S100A9, MAPK14, IFNG, OSM, CD4, TIMP3, IRF7, CEBPD

Caption: (A) Positive correlation of DS proteins with age at diagnosis, highlighting pathways and biological processes enriched in age at diagnosis associated upregulated proteins. (B) Negative correlation of DS proteins with age at diagnosis, illustrating pathways and cellular functions associated with age-associated downregulated proteins. (C) Positive correlation of LS proteins with age at diagnosis, revealing key regulatory networks and biological functions linked to increased protein expression with aging. (D) Negative correlation of LS proteins with age at diagnosis, depicting pathways and processes influenced by proteins that decrease in abundance with age at diagnosis
